2,5-diformylfuran (cpd31663) in ModelSEED biochemistry

formula C6H4O3, charge 0, mass 124.096; SMILES O=Cc1ccc(C=O)o1; InChIKey PXJJKVNIMAZHCB-UHFFFAOYSA-N

Synonyms: 2,5-Furandicarboxaldehyde; 2,5-furandicarbaldehyde; furan-2,5-dicarbaldehyde; furan-2,5-dicarboxaldehyde

MetaCyc CPD-17100; ChEBI 83385

Formed in:
- 5-(dihydroxymethyl)furan-2-carbaldehyde => H2O + 2,5-diformylfuran (rxn45844)
- O2 + HMF => H2O2 + 2,5-diformylfuran (rxn46524)